Type: protein
Organism: Homo sapiens

Curated causal relations that act on it:
HTR1D (5-hydroxytryptamine receptor 1D) up-regulates the activity of [this protein] by binding.
  Evidence (PMID 31160049; Homo sapiens, HEK-293A cell; GPCR-Ga dataset): Here we systematically quantified ligand-induced interactions between 148 GPCRs and all 11 unique G alpha subunit C-termini. For each receptor, we probed chimeric G alpha subunit activation via a transforming growth factor-alpha (TGF alpha) shedding response in HEK293 cells lacking endogenous Gq/11- and G12/13- signaling.   We defined positive coupling if any member of the subfamily scored LogRAi ≥ -1 and negative coupling if all of the members scored LogRAi < -1 (Figure 3A-B). ROC analysis gives AUC = 0.78 (Figure S4A) when considering high-confidence known coupling data and suggested a threshold of LogRAi ≥ -1.0 for defining true couplings.   The score associated to this interaction has a LogRAi ≥ -1.0.

HTR1E (5-hydroxytryptamine receptor 1E) up-regulates the activity of [this protein] by binding.
  Evidence (PMID 31160049; Homo sapiens, HEK-293A cell; GPCR-Ga dataset): Here we systematically quantified ligand-induced interactions between 148 GPCRs and all 11 unique G alpha subunit C-termini. For each receptor, we probed chimeric G alpha subunit activation via a transforming growth factor-alpha (TGF alpha) shedding response in HEK293 cells lacking endogenous Gq/11- and G12/13- signaling.   We defined positive coupling if any member of the subfamily scored LogRAi ≥ -1 and negative coupling if all of the members scored LogRAi < -1 (Figure 3A-B). ROC analysis gives AUC = 0.78 (Figure S4A) when considering high-confidence known coupling data and suggested a threshold of LogRAi ≥ -1.0 for defining true couplings.   The score associated to this interaction has a LogRAi ≥ -1.0.

HTR1F (5-hydroxytryptamine receptor 1F) up-regulates the activity of [this protein] by binding.
  Evidence (PMID 31160049; Homo sapiens, HEK-293A cell; GPCR-Ga dataset): Here we systematically quantified ligand-induced interactions between 148 GPCRs and all 11 unique G alpha subunit C-termini. For each receptor, we probed chimeric G alpha subunit activation via a transforming growth factor-alpha (TGF alpha) shedding response in HEK293 cells lacking endogenous Gq/11- and G12/13- signaling.   We defined positive coupling if any member of the subfamily scored LogRAi ≥ -1 and negative coupling if all of the members scored LogRAi < -1 (Figure 3A-B). ROC analysis gives AUC = 0.78 (Figure S4A) when considering high-confidence known coupling data and suggested a threshold of LogRAi ≥ -1.0 for defining true couplings.   The score associated to this interaction has a LogRAi ≥ -1.0.

HTR2A (5-hydroxytryptamine receptor 2A) up-regulates the activity of [this protein] by binding.
  Evidence (PMID 31160049; Homo sapiens; GPCR-Ga dataset): Here we systematically quantified ligand-induced interactions between 148 GPCRs and all 11 unique G alpha subunit C-termini. For each receptor, we probed chimeric G alpha subunit activation via a transforming growth factor-alpha (TGF alpha) shedding response in HEK293 cells lacking endogenous Gq/11- and G12/13- signaling.   We defined positive coupling if any member of the subfamily scored LogRAi ≥ -1 and negative coupling if all of the members scored LogRAi < -1 (Figure 3A-B). ROC analysis gives AUC = 0.78 (Figure S4A) when considering high-confidence known coupling data and suggested a threshold of LogRAi ≥ -1.0 for defining true couplings.   The score associated to this interaction has a LogRAi ≥ -1.0.

HTR2B (5-hydroxytryptamine receptor 2B) up-regulates the activity of [this protein] by binding.
  Evidence (PMID 31160049; Homo sapiens, HEK-293A cell; GPCR-Ga dataset): Here we systematically quantified ligand-induced interactions between 148 GPCRs and all 11 unique G alpha subunit C-termini. For each receptor, we probed chimeric G alpha subunit activation via a transforming growth factor-alpha (TGF alpha) shedding response in HEK293 cells lacking endogenous Gq/11- and G12/13- signaling.   We defined positive coupling if any member of the subfamily scored LogRAi ≥ -1 and negative coupling if all of the members scored LogRAi < -1 (Figure 3A-B). ROC analysis gives AUC = 0.78 (Figure S4A) when considering high-confidence known coupling data and suggested a threshold of LogRAi ≥ -1.0 for defining true couplings.   The score associated to this interaction has a LogRAi ≥ -1.0.

HTR2C (5-hydroxytryptamine receptor 2C) up-regulates the activity of [this protein] by binding.
  Evidence (PMID 31160049; Homo sapiens, HEK-293A cell; GPCR-Ga dataset): Here we systematically quantified ligand-induced interactions between 148 GPCRs and all 11 unique G alpha subunit C-termini. For each receptor, we probed chimeric G alpha subunit activation via a transforming growth factor-alpha (TGF alpha) shedding response in HEK293 cells lacking endogenous Gq/11- and G12/13- signaling.   We defined positive coupling if any member of the subfamily scored LogRAi ≥ -1 and negative coupling if all of the members scored LogRAi < -1 (Figure 3A-B). ROC analysis gives AUC = 0.78 (Figure S4A) when considering high-confidence known coupling data and suggested a threshold of LogRAi ≥ -1.0 for defining true couplings.   The score associated to this interaction has a LogRAi ≥ -1.0.

HTR4 (5-hydroxytryptamine receptor 4) up-regulates the activity of [this protein] by binding.
  Evidence (PMID 31160049; Homo sapiens, HEK-293A cell; GPCR-Ga dataset): Here we systematically quantified ligand-induced interactions between 148 GPCRs and all 11 unique G alpha subunit C-termini. For each receptor, we probed chimeric G alpha subunit activation via a transforming growth factor-alpha (TGF alpha) shedding response in HEK293 cells lacking endogenous Gq/11- and G12/13- signaling.   We defined positive coupling if any member of the subfamily scored LogRAi ≥ -1 and negative coupling if all of the members scored LogRAi < -1 (Figure 3A-B). ROC analysis gives AUC = 0.78 (Figure S4A) when considering high-confidence known coupling data and suggested a threshold of LogRAi ≥ -1.0 for defining true couplings.   The score associated to this interaction has a LogRAi ≥ -1.0.

HTR7 (5-hydroxytryptamine receptor 7) up-regulates the activity of [this protein] by binding.
  Evidence (PMID 31160049; Homo sapiens, HEK-293A cell; GPCR-Ga dataset): Here we systematically quantified ligand-induced interactions between 148 GPCRs and all 11 unique G alpha subunit C-termini. For each receptor, we probed chimeric G alpha subunit activation via a transforming growth factor-alpha (TGF alpha) shedding response in HEK293 cells lacking endogenous Gq/11- and G12/13- signaling.   We defined positive coupling if any member of the subfamily scored LogRAi ≥ -1 and negative coupling if all of the members scored LogRAi < -1 (Figure 3A-B). ROC analysis gives AUC = 0.78 (Figure S4A) when considering high-confidence known coupling data and suggested a threshold of LogRAi ≥ -1.0 for defining true couplings.   The score associated to this interaction has a LogRAi ≥ -1.0.

LPAR (protein family: LPAR1, LPAR2, LPAR3) up-regulates the activity of [this protein] by binding.
  Evidence (PMID 31160049; Homo sapiens, HEK-293A cell; GPCR-Ga dataset): Here we systematically quantified ligand-induced interactions between 148 GPCRs and all 11 unique G alpha subunit C-termini. For each receptor, we probed chimeric G alpha subunit activation via a transforming growth factor-alpha (TGF alpha) shedding response in HEK293 cells lacking endogenous Gq/11- and G12/13- signaling.   We defined positive coupling if any member of the subfamily scored LogRAi ≥ -1 and negative coupling if all of the members scored LogRAi < -1 (Figure 3A-B). ROC analysis gives AUC = 0.78 (Figure S4A) when considering high-confidence known coupling data and suggested a threshold of LogRAi ≥ -1.0 for defining true couplings.   The score associated to this interaction has a LogRAi ≥ -1.0.

LPAR1 (Lysophosphatidic acid receptor 1) up-regulates the activity of [this protein] by binding.
  Evidence (PMID 31160049; Homo sapiens, HEK-293A cell; GPCR-Ga dataset): Here we systematically quantified ligand-induced interactions between 148 GPCRs and all 11 unique G alpha subunit C-termini. For each receptor, we probed chimeric G alpha subunit activation via a transforming growth factor-alpha (TGF alpha) shedding response in HEK293 cells lacking endogenous Gq/11- and G12/13- signaling.   We defined positive coupling if any member of the subfamily scored LogRAi ≥ -1 and negative coupling if all of the members scored LogRAi < -1 (Figure 3A-B). ROC analysis gives AUC = 0.78 (Figure S4A) when considering high-confidence known coupling data and suggested a threshold of LogRAi ≥ -1.0 for defining true couplings.   The score associated to this interaction has a LogRAi ≥ -1.0.

LPAR2 (Lysophosphatidic acid receptor 2) up-regulates the activity of [this protein] by binding.
  Evidence (PMID 31160049; Homo sapiens, HEK-293A cell; GPCR-Ga dataset): Here we systematically quantified ligand-induced interactions between 148 GPCRs and all 11 unique G alpha subunit C-termini. For each receptor, we probed chimeric G alpha subunit activation via a transforming growth factor-alpha (TGF alpha) shedding response in HEK293 cells lacking endogenous Gq/11- and G12/13- signaling.   We defined positive coupling if any member of the subfamily scored LogRAi ≥ -1 and negative coupling if all of the members scored LogRAi < -1 (Figure 3A-B). ROC analysis gives AUC = 0.78 (Figure S4A) when considering high-confidence known coupling data and suggested a threshold of LogRAi ≥ -1.0 for defining true couplings.   The score associated to this interaction has a LogRAi ≥ -1.0.

LPAR3 (Lysophosphatidic acid receptor 3) up-regulates the activity of [this protein] by binding.
  Evidence (PMID 31160049; Homo sapiens, HEK-293A cell; GPCR-Ga dataset): Here we systematically quantified ligand-induced interactions between 148 GPCRs and all 11 unique G alpha subunit C-termini. For each receptor, we probed chimeric G alpha subunit activation via a transforming growth factor-alpha (TGF alpha) shedding response in HEK293 cells lacking endogenous Gq/11- and G12/13- signaling.   We defined positive coupling if any member of the subfamily scored LogRAi ≥ -1 and negative coupling if all of the members scored LogRAi < -1 (Figure 3A-B). ROC analysis gives AUC = 0.78 (Figure S4A) when considering high-confidence known coupling data and suggested a threshold of LogRAi ≥ -1.0 for defining true couplings.   The score associated to this interaction has a LogRAi ≥ -1.0.

LPAR4 (Lysophosphatidic acid receptor 4) up-regulates the activity of [this protein] by binding.
  Evidence (PMID 31160049; Homo sapiens, HEK-293A cell; GPCR-Ga dataset): Here we systematically quantified ligand-induced interactions between 148 GPCRs and all 11 unique G alpha subunit C-termini. For each receptor, we probed chimeric G alpha subunit activation via a transforming growth factor-alpha (TGF alpha) shedding response in HEK293 cells lacking endogenous Gq/11- and G12/13- signaling.   We defined positive coupling if any member of the subfamily scored LogRAi ≥ -1 and negative coupling if all of the members scored LogRAi < -1 (Figure 3A-B). ROC analysis gives AUC = 0.78 (Figure S4A) when considering high-confidence known coupling data and suggested a threshold of LogRAi ≥ -1.0 for defining true couplings.   The score associated to this interaction has a LogRAi ≥ -1.0.

LPAR5 (Lysophosphatidic acid receptor 5) up-regulates the activity of [this protein] by binding.
  Evidence (PMID 31160049; Homo sapiens, HEK-293A cell; GPCR-Ga dataset): Here we systematically quantified ligand-induced interactions between 148 GPCRs and all 11 unique G alpha subunit C-termini. For each receptor, we probed chimeric G alpha subunit activation via a transforming growth factor-alpha (TGF alpha) shedding response in HEK293 cells lacking endogenous Gq/11- and G12/13- signaling.   We defined positive coupling if any member of the subfamily scored LogRAi ≥ -1 and negative coupling if all of the members scored LogRAi < -1 (Figure 3A-B). ROC analysis gives AUC = 0.78 (Figure S4A) when considering high-confidence known coupling data and suggested a threshold of LogRAi ≥ -1.0 for defining true couplings.   The score associated to this interaction has a LogRAi ≥ -1.0.

LPAR6 (Lysophosphatidic acid receptor 6) up-regulates the activity of [this protein] by binding.
  Evidence (PMID 31160049; Homo sapiens, HEK-293A cell; GPCR-Ga dataset): Here we systematically quantified ligand-induced interactions between 148 GPCRs and all 11 unique G alpha subunit C-termini. For each receptor, we probed chimeric G alpha subunit activation via a transforming growth factor-alpha (TGF alpha) shedding response in HEK293 cells lacking endogenous Gq/11- and G12/13- signaling.   We defined positive coupling if any member of the subfamily scored LogRAi ≥ -1 and negative coupling if all of the members scored LogRAi < -1 (Figure 3A-B). ROC analysis gives AUC = 0.78 (Figure S4A) when considering high-confidence known coupling data and suggested a threshold of LogRAi ≥ -1.0 for defining true couplings.   The score associated to this interaction has a LogRAi ≥ -1.0.

LTB4R (Leukotriene B4 receptor 1) up-regulates the activity of [this protein] by binding.
  Evidence (PMID 31160049; Homo sapiens, HEK-293A cell; GPCR-Ga dataset): Here we systematically quantified ligand-induced interactions between 148 GPCRs and all 11 unique G alpha subunit C-termini. For each receptor, we probed chimeric G alpha subunit activation via a transforming growth factor-alpha (TGF alpha) shedding response in HEK293 cells lacking endogenous Gq/11- and G12/13- signaling.   We defined positive coupling if any member of the subfamily scored LogRAi ≥ -1 and negative coupling if all of the members scored LogRAi < -1 (Figure 3A-B). ROC analysis gives AUC = 0.78 (Figure S4A) when considering high-confidence known coupling data and suggested a threshold of LogRAi ≥ -1.0 for defining true couplings.   The score associated to this interaction has a LogRAi ≥ -1.0.

LTB4R2 (Leukotriene B4 receptor 2) up-regulates the activity of [this protein] by binding.
  Evidence (PMID 31160049; Homo sapiens, HEK-293A cell; GPCR-Ga dataset): Here we systematically quantified ligand-induced interactions between 148 GPCRs and all 11 unique G alpha subunit C-termini. For each receptor, we probed chimeric G alpha subunit activation via a transforming growth factor-alpha (TGF alpha) shedding response in HEK293 cells lacking endogenous Gq/11- and G12/13- signaling.   We defined positive coupling if any member of the subfamily scored LogRAi ≥ -1 and negative coupling if all of the members scored LogRAi < -1 (Figure 3A-B). ROC analysis gives AUC = 0.78 (Figure S4A) when considering high-confidence known coupling data and suggested a threshold of LogRAi ≥ -1.0 for defining true couplings.   The score associated to this interaction has a LogRAi ≥ -1.0.

MC3R (Melanocortin receptor 3) up-regulates the activity of [this protein] by binding.
  Evidence (PMID 31160049; Homo sapiens, HEK-293A cell; GPCR-Ga dataset): Here we systematically quantified ligand-induced interactions between 148 GPCRs and all 11 unique G alpha subunit C-termini. For each receptor, we probed chimeric G alpha subunit activation via a transforming growth factor-alpha (TGF alpha) shedding response in HEK293 cells lacking endogenous Gq/11- and G12/13- signaling.   We defined positive coupling if any member of the subfamily scored LogRAi ≥ -1 and negative coupling if all of the members scored LogRAi < -1 (Figure 3A-B). ROC analysis gives AUC = 0.78 (Figure S4A) when considering high-confidence known coupling data and suggested a threshold of LogRAi ≥ -1.0 for defining true couplings.   The score associated to this interaction has a LogRAi ≥ -1.0.

MC4R (Melanocortin receptor 4) up-regulates the activity of [this protein] by binding.
  Evidence (PMID 31160049; Homo sapiens, HEK-293A cell; GPCR-Ga dataset): Here we systematically quantified ligand-induced interactions between 148 GPCRs and all 11 unique G alpha subunit C-termini. For each receptor, we probed chimeric G alpha subunit activation via a transforming growth factor-alpha (TGF alpha) shedding response in HEK293 cells lacking endogenous Gq/11- and G12/13- signaling.   We defined positive coupling if any member of the subfamily scored LogRAi ≥ -1 and negative coupling if all of the members scored LogRAi < -1 (Figure 3A-B). ROC analysis gives AUC = 0.78 (Figure S4A) when considering high-confidence known coupling data and suggested a threshold of LogRAi ≥ -1.0 for defining true couplings.   The score associated to this interaction has a LogRAi ≥ -1.0.

MC5R (Melanocortin receptor 5) up-regulates the activity of [this protein] by binding.
  Evidence (PMID 31160049; Homo sapiens, HEK-293A cell; GPCR-Ga dataset): Here we systematically quantified ligand-induced interactions between 148 GPCRs and all 11 unique G alpha subunit C-termini. For each receptor, we probed chimeric G alpha subunit activation via a transforming growth factor-alpha (TGF alpha) shedding response in HEK293 cells lacking endogenous Gq/11- and G12/13- signaling.   We defined positive coupling if any member of the subfamily scored LogRAi ≥ -1 and negative coupling if all of the members scored LogRAi < -1 (Figure 3A-B). ROC analysis gives AUC = 0.78 (Figure S4A) when considering high-confidence known coupling data and suggested a threshold of LogRAi ≥ -1.0 for defining true couplings.   The score associated to this interaction has a LogRAi ≥ -1.0.

MCHR1 (Melanin-concentrating hormone receptor 1) up-regulates the activity of [this protein] by binding.
  Evidence (PMID 31160049; Homo sapiens, HEK-293A cell; GPCR-Ga dataset): Here we systematically quantified ligand-induced interactions between 148 GPCRs and all 11 unique G alpha subunit C-termini. For each receptor, we probed chimeric G alpha subunit activation via a transforming growth factor-alpha (TGF alpha) shedding response in HEK293 cells lacking endogenous Gq/11- and G12/13- signaling.   We defined positive coupling if any member of the subfamily scored LogRAi ≥ -1 and negative coupling if all of the members scored LogRAi < -1 (Figure 3A-B). ROC analysis gives AUC = 0.78 (Figure S4A) when considering high-confidence known coupling data and suggested a threshold of LogRAi ≥ -1.0 for defining true couplings.   The score associated to this interaction has a LogRAi ≥ -1.0.

MCHR2 (Melanin-concentrating hormone receptor 2) up-regulates the activity of [this protein] by binding.
  Evidence (PMID 31160049; Homo sapiens, HEK-293A cell; GPCR-Ga dataset): Here we systematically quantified ligand-induced interactions between 148 GPCRs and all 11 unique G alpha subunit C-termini. For each receptor, we probed chimeric G alpha subunit activation via a transforming growth factor-alpha (TGF alpha) shedding response in HEK293 cells lacking endogenous Gq/11- and G12/13- signaling.   We defined positive coupling if any member of the subfamily scored LogRAi ≥ -1 and negative coupling if all of the members scored LogRAi < -1 (Figure 3A-B). ROC analysis gives AUC = 0.78 (Figure S4A) when considering high-confidence known coupling data and suggested a threshold of LogRAi ≥ -1.0 for defining true couplings.   The score associated to this interaction has a LogRAi ≥ -1.0.

MLNR (Motilin receptor) up-regulates the activity of [this protein] by binding.
  Evidence (PMID 31160049; Homo sapiens, HEK-293A cell; GPCR-Ga dataset): Here we systematically quantified ligand-induced interactions between 148 GPCRs and all 11 unique G alpha subunit C-termini. For each receptor, we probed chimeric G alpha subunit activation via a transforming growth factor-alpha (TGF alpha) shedding response in HEK293 cells lacking endogenous Gq/11- and G12/13- signaling.   We defined positive coupling if any member of the subfamily scored LogRAi ≥ -1 and negative coupling if all of the members scored LogRAi < -1 (Figure 3A-B). ROC analysis gives AUC = 0.78 (Figure S4A) when considering high-confidence known coupling data and suggested a threshold of LogRAi ≥ -1.0 for defining true couplings.   The score associated to this interaction has a LogRAi ≥ -1.0.

MRGPRX1 (Mas-related G protein-coupled receptor member X1) up-regulates the activity of [this protein] by binding.
  Evidence (PMID 31160049; Homo sapiens, HEK-293A cell; GPCR-Ga dataset): Here we systematically quantified ligand-induced interactions between 148 GPCRs and all 11 unique G alpha subunit C-termini. For each receptor, we probed chimeric G alpha subunit activation via a transforming growth factor-alpha (TGF alpha) shedding response in HEK293 cells lacking endogenous Gq/11- and G12/13- signaling.   We defined positive coupling if any member of the subfamily scored LogRAi ≥ -1 and negative coupling if all of the members scored LogRAi < -1 (Figure 3A-B). ROC analysis gives AUC = 0.78 (Figure S4A) when considering high-confidence known coupling data and suggested a threshold of LogRAi ≥ -1.0 for defining true couplings.   The score associated to this interaction has a LogRAi ≥ -1.0.

MRGPRX2 (Mas-related G protein-coupled receptor member X2) up-regulates the activity of [this protein] by binding.
  Evidence (PMID 31160049; Homo sapiens, HEK-293A cell; GPCR-Ga dataset): Here we systematically quantified ligand-induced interactions between 148 GPCRs and all 11 unique G alpha subunit C-termini. For each receptor, we probed chimeric G alpha subunit activation via a transforming growth factor-alpha (TGF alpha) shedding response in HEK293 cells lacking endogenous Gq/11- and G12/13- signaling.   We defined positive coupling if any member of the subfamily scored LogRAi ≥ -1 and negative coupling if all of the members scored LogRAi < -1 (Figure 3A-B). ROC analysis gives AUC = 0.78 (Figure S4A) when considering high-confidence known coupling data and suggested a threshold of LogRAi ≥ -1.0 for defining true couplings.   The score associated to this interaction has a LogRAi ≥ -1.0.

MTNR1A (Melatonin receptor type 1A) up-regulates the activity of [this protein] by binding.
  Evidence (PMID 31160049; Homo sapiens, HEK-293A cell; GPCR-Ga dataset): Here we systematically quantified ligand-induced interactions between 148 GPCRs and all 11 unique G alpha subunit C-termini. For each receptor, we probed chimeric G alpha subunit activation via a transforming growth factor-alpha (TGF alpha) shedding response in HEK293 cells lacking endogenous Gq/11- and G12/13- signaling.   We defined positive coupling if any member of the subfamily scored LogRAi ≥ -1 and negative coupling if all of the members scored LogRAi < -1 (Figure 3A-B). ROC analysis gives AUC = 0.78 (Figure S4A) when considering high-confidence known coupling data and suggested a threshold of LogRAi ≥ -1.0 for defining true couplings.   The score associated to this interaction has a LogRAi ≥ -1.0.

MTNR1B (Melatonin receptor type 1B) up-regulates the activity of [this protein] by binding.
  Evidence (PMID 31160049; Homo sapiens, HEK-293A cell; GPCR-Ga dataset): Here we systematically quantified ligand-induced interactions between 148 GPCRs and all 11 unique G alpha subunit C-termini. For each receptor, we probed chimeric G alpha subunit activation via a transforming growth factor-alpha (TGF alpha) shedding response in HEK293 cells lacking endogenous Gq/11- and G12/13- signaling.   We defined positive coupling if any member of the subfamily scored LogRAi ≥ -1 and negative coupling if all of the members scored LogRAi < -1 (Figure 3A-B). ROC analysis gives AUC = 0.78 (Figure S4A) when considering high-confidence known coupling data and suggested a threshold of LogRAi ≥ -1.0 for defining true couplings.   The score associated to this interaction has a LogRAi ≥ -1.0.

NMBR (Neuromedin-B receptor) up-regulates the activity of [this protein] by binding.
  Evidence (PMID 31160049; Homo sapiens, HEK-293A cell; GPCR-Ga dataset): Here we systematically quantified ligand-induced interactions between 148 GPCRs and all 11 unique G alpha subunit C-termini. For each receptor, we probed chimeric G alpha subunit activation via a transforming growth factor-alpha (TGF alpha) shedding response in HEK293 cells lacking endogenous Gq/11- and G12/13- signaling.   We defined positive coupling if any member of the subfamily scored LogRAi ≥ -1 and negative coupling if all of the members scored LogRAi < -1 (Figure 3A-B). ROC analysis gives AUC = 0.78 (Figure S4A) when considering high-confidence known coupling data and suggested a threshold of LogRAi ≥ -1.0 for defining true couplings.   The score associated to this interaction has a LogRAi ≥ -1.0.

NMUR2 (Neuromedin-U receptor 2) up-regulates the activity of [this protein] by binding.
  Evidence (PMID 31160049; Homo sapiens, HEK-293A cell; GPCR-Ga dataset): Here we systematically quantified ligand-induced interactions between 148 GPCRs and all 11 unique G alpha subunit C-termini. For each receptor, we probed chimeric G alpha subunit activation via a transforming growth factor-alpha (TGF alpha) shedding response in HEK293 cells lacking endogenous Gq/11- and G12/13- signaling.   We defined positive coupling if any member of the subfamily scored LogRAi ≥ -1 and negative coupling if all of the members scored LogRAi < -1 (Figure 3A-B). ROC analysis gives AUC = 0.78 (Figure S4A) when considering high-confidence known coupling data and suggested a threshold of LogRAi ≥ -1.0 for defining true couplings.   The score associated to this interaction has a LogRAi ≥ -1.0.

NPBWR1 (Neuropeptides B/W receptor type 1) up-regulates the activity of [this protein] by binding.
  Evidence (PMID 31160049; Homo sapiens, HEK-293A cell; GPCR-Ga dataset): Here we systematically quantified ligand-induced interactions between 148 GPCRs and all 11 unique G alpha subunit C-termini. For each receptor, we probed chimeric G alpha subunit activation via a transforming growth factor-alpha (TGF alpha) shedding response in HEK293 cells lacking endogenous Gq/11- and G12/13- signaling.   We defined positive coupling if any member of the subfamily scored LogRAi ≥ -1 and negative coupling if all of the members scored LogRAi < -1 (Figure 3A-B). ROC analysis gives AUC = 0.78 (Figure S4A) when considering high-confidence known coupling data and suggested a threshold of LogRAi ≥ -1.0 for defining true couplings.   The score associated to this interaction has a LogRAi ≥ -1.0.

NPFFR1 (Neuropeptide FF receptor 1) up-regulates the activity of [this protein] by binding.
  Evidence (PMID 31160049; Homo sapiens, HEK-293A cell; GPCR-Ga dataset): Here we systematically quantified ligand-induced interactions between 148 GPCRs and all 11 unique G alpha subunit C-termini. For each receptor, we probed chimeric G alpha subunit activation via a transforming growth factor-alpha (TGF alpha) shedding response in HEK293 cells lacking endogenous Gq/11- and G12/13- signaling.   We defined positive coupling if any member of the subfamily scored LogRAi ≥ -1 and negative coupling if all of the members scored LogRAi < -1 (Figure 3A-B). ROC analysis gives AUC = 0.78 (Figure S4A) when considering high-confidence known coupling data and suggested a threshold of LogRAi ≥ -1.0 for defining true couplings.   The score associated to this interaction has a LogRAi ≥ -1.0.

NPFFR2 (Neuropeptide FF receptor 2) up-regulates the activity of [this protein] by binding.
  Evidence (PMID 31160049; Homo sapiens, HEK-293A cell; GPCR-Ga dataset): Here we systematically quantified ligand-induced interactions between 148 GPCRs and all 11 unique G alpha subunit C-termini. For each receptor, we probed chimeric G alpha subunit activation via a transforming growth factor-alpha (TGF alpha) shedding response in HEK293 cells lacking endogenous Gq/11- and G12/13- signaling.   We defined positive coupling if any member of the subfamily scored LogRAi ≥ -1 and negative coupling if all of the members scored LogRAi < -1 (Figure 3A-B). ROC analysis gives AUC = 0.78 (Figure S4A) when considering high-confidence known coupling data and suggested a threshold of LogRAi ≥ -1.0 for defining true couplings.   The score associated to this interaction has a LogRAi ≥ -1.0.

OPRD1 (Delta-type opioid receptor) up-regulates the activity of [this protein] by binding.
  Evidence (PMID 31160049; Homo sapiens, HEK-293A cell; GPCR-Ga dataset): Here we systematically quantified ligand-induced interactions between 148 GPCRs and all 11 unique G alpha subunit C-termini. For each receptor, we probed chimeric G alpha subunit activation via a transforming growth factor-alpha (TGF alpha) shedding response in HEK293 cells lacking endogenous Gq/11- and G12/13- signaling.   We defined positive coupling if any member of the subfamily scored LogRAi ≥ -1 and negative coupling if all of the members scored LogRAi < -1 (Figure 3A-B). ROC analysis gives AUC = 0.78 (Figure S4A) when considering high-confidence known coupling data and suggested a threshold of LogRAi ≥ -1.0 for defining true couplings.   The score associated to this interaction has a LogRAi ≥ -1.0.

OPRK1 (Kappa-type opioid receptor) up-regulates the activity of [this protein] by binding.
  Evidence (PMID 31160049; Homo sapiens, HEK-293A cell; GPCR-Ga dataset): Here we systematically quantified ligand-induced interactions between 148 GPCRs and all 11 unique G alpha subunit C-termini. For each receptor, we probed chimeric G alpha subunit activation via a transforming growth factor-alpha (TGF alpha) shedding response in HEK293 cells lacking endogenous Gq/11- and G12/13- signaling.   We defined positive coupling if any member of the subfamily scored LogRAi ≥ -1 and negative coupling if all of the members scored LogRAi < -1 (Figure 3A-B). ROC analysis gives AUC = 0.78 (Figure S4A) when considering high-confidence known coupling data and suggested a threshold of LogRAi ≥ -1.0 for defining true couplings.   The score associated to this interaction has a LogRAi ≥ -1.0.

OPRL1 (Nociceptin receptor) up-regulates the activity of [this protein] by binding.
  Evidence (PMID 31160049; Homo sapiens, HEK-293A cell; GPCR-Ga dataset): Here we systematically quantified ligand-induced interactions between 148 GPCRs and all 11 unique G alpha subunit C-termini. For each receptor, we probed chimeric G alpha subunit activation via a transforming growth factor-alpha (TGF alpha) shedding response in HEK293 cells lacking endogenous Gq/11- and G12/13- signaling.   We defined positive coupling if any member of the subfamily scored LogRAi ≥ -1 and negative coupling if all of the members scored LogRAi < -1 (Figure 3A-B). ROC analysis gives AUC = 0.78 (Figure S4A) when considering high-confidence known coupling data and suggested a threshold of LogRAi ≥ -1.0 for defining true couplings.   The score associated to this interaction has a LogRAi ≥ -1.0.

OPRM1 (Mu-type opioid receptor) up-regulates the activity of [this protein] by binding.
  Evidence (PMID 31160049; Homo sapiens, HEK-293A cell; GPCR-Ga dataset): Here we systematically quantified ligand-induced interactions between 148 GPCRs and all 11 unique G alpha subunit C-termini. For each receptor, we probed chimeric G alpha subunit activation via a transforming growth factor-alpha (TGF alpha) shedding response in HEK293 cells lacking endogenous Gq/11- and G12/13- signaling.   We defined positive coupling if any member of the subfamily scored LogRAi ≥ -1 and negative coupling if all of the members scored LogRAi < -1 (Figure 3A-B). ROC analysis gives AUC = 0.78 (Figure S4A) when considering high-confidence known coupling data and suggested a threshold of LogRAi ≥ -1.0 for defining true couplings.   The score associated to this interaction has a LogRAi ≥ -1.0.

OXGR1 (2-oxoglutarate receptor 1) up-regulates the activity of [this protein] by binding.
  Evidence (PMID 31160049; Homo sapiens, HEK-293A cell; GPCR-Ga dataset): Here we systematically quantified ligand-induced interactions between 148 GPCRs and all 11 unique G alpha subunit C-termini. For each receptor, we probed chimeric G alpha subunit activation via a transforming growth factor-alpha (TGF alpha) shedding response in HEK293 cells lacking endogenous Gq/11- and G12/13- signaling.   We defined positive coupling if any member of the subfamily scored LogRAi ≥ -1 and negative coupling if all of the members scored LogRAi < -1 (Figure 3A-B). ROC analysis gives AUC = 0.78 (Figure S4A) when considering high-confidence known coupling data and suggested a threshold of LogRAi ≥ -1.0 for defining true couplings.   The score associated to this interaction has a LogRAi ≥ -1.0.

OXTR (Oxytocin receptor) up-regulates the activity of [this protein] by binding.
  Evidence (PMID 31160049; Homo sapiens, HEK-293A cell; GPCR-Ga dataset): Here we systematically quantified ligand-induced interactions between 148 GPCRs and all 11 unique G alpha subunit C-termini. For each receptor, we probed chimeric G alpha subunit activation via a transforming growth factor-alpha (TGF alpha) shedding response in HEK293 cells lacking endogenous Gq/11- and G12/13- signaling.   We defined positive coupling if any member of the subfamily scored LogRAi ≥ -1 and negative coupling if all of the members scored LogRAi < -1 (Figure 3A-B). ROC analysis gives AUC = 0.78 (Figure S4A) when considering high-confidence known coupling data and suggested a threshold of LogRAi ≥ -1.0 for defining true couplings.   The score associated to this interaction has a LogRAi ≥ -1.0.

P2RY10 (Putative P2Y purinoceptor 10) up-regulates the activity of [this protein] by binding.
  Evidence (PMID 31160049; Homo sapiens, HEK-293A cell; GPCR-Ga dataset): Here we systematically quantified ligand-induced interactions between 148 GPCRs and all 11 unique G alpha subunit C-termini. For each receptor, we probed chimeric G alpha subunit activation via a transforming growth factor-alpha (TGF alpha) shedding response in HEK293 cells lacking endogenous Gq/11- and G12/13- signaling.   We defined positive coupling if any member of the subfamily scored LogRAi ≥ -1 and negative coupling if all of the members scored LogRAi < -1 (Figure 3A-B). ROC analysis gives AUC = 0.78 (Figure S4A) when considering high-confidence known coupling data and suggested a threshold of LogRAi ≥ -1.0 for defining true couplings.   The score associated to this interaction has a LogRAi ≥ -1.0.

P2RY11 (P2Y purinoceptor 11) up-regulates the activity of [this protein] by binding.
  Evidence (PMID 31160049; Homo sapiens, HEK-293A cell; GPCR-Ga dataset): Here we systematically quantified ligand-induced interactions between 148 GPCRs and all 11 unique G alpha subunit C-termini. For each receptor, we probed chimeric G alpha subunit activation via a transforming growth factor-alpha (TGF alpha) shedding response in HEK293 cells lacking endogenous Gq/11- and G12/13- signaling.   We defined positive coupling if any member of the subfamily scored LogRAi ≥ -1 and negative coupling if all of the members scored LogRAi < -1 (Figure 3A-B). ROC analysis gives AUC = 0.78 (Figure S4A) when considering high-confidence known coupling data and suggested a threshold of LogRAi ≥ -1.0 for defining true couplings.   The score associated to this interaction has a LogRAi ≥ -1.0.

P2RY12 (P2Y purinoceptor 12) up-regulates the activity of [this protein] by binding.
  Evidence (PMID 31160049; Homo sapiens, HEK-293A cell; GPCR-Ga dataset): Here we systematically quantified ligand-induced interactions between 148 GPCRs and all 11 unique G alpha subunit C-termini. For each receptor, we probed chimeric G alpha subunit activation via a transforming growth factor-alpha (TGF alpha) shedding response in HEK293 cells lacking endogenous Gq/11- and G12/13- signaling.   We defined positive coupling if any member of the subfamily scored LogRAi ≥ -1 and negative coupling if all of the members scored LogRAi < -1 (Figure 3A-B). ROC analysis gives AUC = 0.78 (Figure S4A) when considering high-confidence known coupling data and suggested a threshold of LogRAi ≥ -1.0 for defining true couplings.   The score associated to this interaction has a LogRAi ≥ -1.0.

P2RY14 (P2Y purinoceptor 14) up-regulates the activity of [this protein] by binding.
  Evidence (PMID 31160049; Homo sapiens, HEK-293A cell; GPCR-Ga dataset): Here we systematically quantified ligand-induced interactions between 148 GPCRs and all 11 unique G alpha subunit C-termini. For each receptor, we probed chimeric G alpha subunit activation via a transforming growth factor-alpha (TGF alpha) shedding response in HEK293 cells lacking endogenous Gq/11- and G12/13- signaling.   We defined positive coupling if any member of the subfamily scored LogRAi ≥ -1 and negative coupling if all of the members scored LogRAi < -1 (Figure 3A-B). ROC analysis gives AUC = 0.78 (Figure S4A) when considering high-confidence known coupling data and suggested a threshold of LogRAi ≥ -1.0 for defining true couplings.   The score associated to this interaction has a LogRAi ≥ -1.0.

P2RY4 (P2Y purinoceptor 4) up-regulates the activity of [this protein] by binding.
  Evidence (PMID 31160049; Homo sapiens, HEK-293A cell; GPCR-Ga dataset): Here we systematically quantified ligand-induced interactions between 148 GPCRs and all 11 unique G alpha subunit C-termini. For each receptor, we probed chimeric G alpha subunit activation via a transforming growth factor-alpha (TGF alpha) shedding response in HEK293 cells lacking endogenous Gq/11- and G12/13- signaling.   We defined positive coupling if any member of the subfamily scored LogRAi ≥ -1 and negative coupling if all of the members scored LogRAi < -1 (Figure 3A-B). ROC analysis gives AUC = 0.78 (Figure S4A) when considering high-confidence known coupling data and suggested a threshold of LogRAi ≥ -1.0 for defining true couplings.   The score associated to this interaction has a LogRAi ≥ -1.0.

PRLHR (Prolactin-releasing peptide receptor) up-regulates the activity of [this protein] by binding.
  Evidence (PMID 31160049; Homo sapiens, HEK-293A cell; GPCR-Ga dataset): Here we systematically quantified ligand-induced interactions between 148 GPCRs and all 11 unique G alpha subunit C-termini. For each receptor, we probed chimeric G alpha subunit activation via a transforming growth factor-alpha (TGF alpha) shedding response in HEK293 cells lacking endogenous Gq/11- and G12/13- signaling.   We defined positive coupling if any member of the subfamily scored LogRAi ≥ -1 and negative coupling if all of the members scored LogRAi < -1 (Figure 3A-B). ROC analysis gives AUC = 0.78 (Figure S4A) when considering high-confidence known coupling data and suggested a threshold of LogRAi ≥ -1.0 for defining true couplings.   The score associated to this interaction has a LogRAi ≥ -1.0.

PTAFR (Platelet-activating factor receptor) up-regulates the activity of [this protein] by binding.
  Evidence (PMID 31160049; Homo sapiens, HEK-293A cell; GPCR-Ga dataset): Here we systematically quantified ligand-induced interactions between 148 GPCRs and all 11 unique G alpha subunit C-termini. For each receptor, we probed chimeric G alpha subunit activation via a transforming growth factor-alpha (TGF alpha) shedding response in HEK293 cells lacking endogenous Gq/11- and G12/13- signaling.   We defined positive coupling if any member of the subfamily scored LogRAi ≥ -1 and negative coupling if all of the members scored LogRAi < -1 (Figure 3A-B). ROC analysis gives AUC = 0.78 (Figure S4A) when considering high-confidence known coupling data and suggested a threshold of LogRAi ≥ -1.0 for defining true couplings.   The score associated to this interaction has a LogRAi ≥ -1.0.

PTGER3 (Prostaglandin E2 receptor EP3 subtype) up-regulates the activity of [this protein] by binding.
  Evidence (PMID 31160049; Homo sapiens, HEK-293A cell; GPCR-Ga dataset): Here we systematically quantified ligand-induced interactions between 148 GPCRs and all 11 unique G alpha subunit C-termini. For each receptor, we probed chimeric G alpha subunit activation via a transforming growth factor-alpha (TGF alpha) shedding response in HEK293 cells lacking endogenous Gq/11- and G12/13- signaling.   We defined positive coupling if any member of the subfamily scored LogRAi ≥ -1 and negative coupling if all of the members scored LogRAi < -1 (Figure 3A-B). ROC analysis gives AUC = 0.78 (Figure S4A) when considering high-confidence known coupling data and suggested a threshold of LogRAi ≥ -1.0 for defining true couplings.   The score associated to this interaction has a LogRAi ≥ -1.0.

S1PR1 (Sphingosine 1-phosphate receptor 1) up-regulates the activity of [this protein] by binding.
  Evidence (PMID 31160049; Homo sapiens; GPCR-Ga dataset): Here we systematically quantified ligand-induced interactions between 148 GPCRs and all 11 unique G alpha subunit C-termini. For each receptor, we probed chimeric G alpha subunit activation via a transforming growth factor-alpha (TGF alpha) shedding response in HEK293 cells lacking endogenous Gq/11- and G12/13- signaling.   We defined positive coupling if any member of the subfamily scored LogRAi ≥ -1 and negative coupling if all of the members scored LogRAi < -1 (Figure 3A-B). ROC analysis gives AUC = 0.78 (Figure S4A) when considering high-confidence known coupling data and suggested a threshold of LogRAi ≥ -1.0 for defining true couplings.   The score associated to this interaction has a LogRAi ≥ -1.0.

S1PR2 (Sphingosine 1-phosphate receptor 2) up-regulates the activity of [this protein] by binding.
  Evidence (PMID 31160049; Homo sapiens, HEK-293A cell; GPCR-Ga dataset): Here we systematically quantified ligand-induced interactions between 148 GPCRs and all 11 unique G alpha subunit C-termini. For each receptor, we probed chimeric G alpha subunit activation via a transforming growth factor-alpha (TGF alpha) shedding response in HEK293 cells lacking endogenous Gq/11- and G12/13- signaling.   We defined positive coupling if any member of the subfamily scored LogRAi ≥ -1 and negative coupling if all of the members scored LogRAi < -1 (Figure 3A-B). ROC analysis gives AUC = 0.78 (Figure S4A) when considering high-confidence known coupling data and suggested a threshold of LogRAi ≥ -1.0 for defining true couplings.   The score associated to this interaction has a LogRAi ≥ -1.0.

S1PR3 (Sphingosine 1-phosphate receptor 3) up-regulates the activity of [this protein] by binding.
  Evidence (PMID 31160049; Homo sapiens, HEK-293A cell; GPCR-Ga dataset): Here we systematically quantified ligand-induced interactions between 148 GPCRs and all 11 unique G alpha subunit C-termini. For each receptor, we probed chimeric G alpha subunit activation via a transforming growth factor-alpha (TGF alpha) shedding response in HEK293 cells lacking endogenous Gq/11- and G12/13- signaling.   We defined positive coupling if any member of the subfamily scored LogRAi ≥ -1 and negative coupling if all of the members scored LogRAi < -1 (Figure 3A-B). ROC analysis gives AUC = 0.78 (Figure S4A) when considering high-confidence known coupling data and suggested a threshold of LogRAi ≥ -1.0 for defining true couplings.   The score associated to this interaction has a LogRAi ≥ -1.0.

S1PR5 (Sphingosine 1-phosphate receptor 5) up-regulates the activity of [this protein] by binding.
  Evidence (PMID 31160049; Homo sapiens, HEK-293A cell; GPCR-Ga dataset): Here we systematically quantified ligand-induced interactions between 148 GPCRs and all 11 unique G alpha subunit C-termini. For each receptor, we probed chimeric G alpha subunit activation via a transforming growth factor-alpha (TGF alpha) shedding response in HEK293 cells lacking endogenous Gq/11- and G12/13- signaling.   We defined positive coupling if any member of the subfamily scored LogRAi ≥ -1 and negative coupling if all of the members scored LogRAi < -1 (Figure 3A-B). ROC analysis gives AUC = 0.78 (Figure S4A) when considering high-confidence known coupling data and suggested a threshold of LogRAi ≥ -1.0 for defining true couplings.   The score associated to this interaction has a LogRAi ≥ -1.0.

SMO (Protein smoothened) up-regulates [this protein] by binding.
  Evidence (PMID 23074268; Homo sapiens): Consistent with its predicted topology, smo couples to a specific family of inhibitory g protein (gis) to regulate hh signaling.
  Evidence (PMID 16885213; Homo sapiens): Consistent with its predicted topology, smo couples to a specific family of inhibitory g protein (gis) to regulate hh signaling.

SSTR1 (Somatostatin receptor type 1) up-regulates the activity of [this protein] by binding.
  Evidence (PMID 31160049; Homo sapiens, HEK-293A cell; GPCR-Ga dataset): Here we systematically quantified ligand-induced interactions between 148 GPCRs and all 11 unique G alpha subunit C-termini. For each receptor, we probed chimeric G alpha subunit activation via a transforming growth factor-alpha (TGF alpha) shedding response in HEK293 cells lacking endogenous Gq/11- and G12/13- signaling.   We defined positive coupling if any member of the subfamily scored LogRAi ≥ -1 and negative coupling if all of the members scored LogRAi < -1 (Figure 3A-B). ROC analysis gives AUC = 0.78 (Figure S4A) when considering high-confidence known coupling data and suggested a threshold of LogRAi ≥ -1.0 for defining true couplings.   The score associated to this interaction has a LogRAi ≥ -1.0.

SSTR2 (Somatostatin receptor type 2) up-regulates the activity of [this protein] by binding.
  Evidence (PMID 31160049; Homo sapiens, HEK-293A cell; GPCR-Ga dataset): Here we systematically quantified ligand-induced interactions between 148 GPCRs and all 11 unique G alpha subunit C-termini. For each receptor, we probed chimeric G alpha subunit activation via a transforming growth factor-alpha (TGF alpha) shedding response in HEK293 cells lacking endogenous Gq/11- and G12/13- signaling.   We defined positive coupling if any member of the subfamily scored LogRAi ≥ -1 and negative coupling if all of the members scored LogRAi < -1 (Figure 3A-B). ROC analysis gives AUC = 0.78 (Figure S4A) when considering high-confidence known coupling data and suggested a threshold of LogRAi ≥ -1.0 for defining true couplings.   The score associated to this interaction has a LogRAi ≥ -1.0.

SSTR3 (Somatostatin receptor type 3) up-regulates the activity of [this protein] by binding.
  Evidence (PMID 31160049; Homo sapiens, HEK-293A cell; GPCR-Ga dataset): Here we systematically quantified ligand-induced interactions between 148 GPCRs and all 11 unique G alpha subunit C-termini. For each receptor, we probed chimeric G alpha subunit activation via a transforming growth factor-alpha (TGF alpha) shedding response in HEK293 cells lacking endogenous Gq/11- and G12/13- signaling.   We defined positive coupling if any member of the subfamily scored LogRAi ≥ -1 and negative coupling if all of the members scored LogRAi < -1 (Figure 3A-B). ROC analysis gives AUC = 0.78 (Figure S4A) when considering high-confidence known coupling data and suggested a threshold of LogRAi ≥ -1.0 for defining true couplings.   The score associated to this interaction has a LogRAi ≥ -1.0.

SSTR4 (Somatostatin receptor type 4) up-regulates the activity of [this protein] by binding.
  Evidence (PMID 31160049; Homo sapiens, HEK-293A cell; GPCR-Ga dataset): Here we systematically quantified ligand-induced interactions between 148 GPCRs and all 11 unique G alpha subunit C-termini. For each receptor, we probed chimeric G alpha subunit activation via a transforming growth factor-alpha (TGF alpha) shedding response in HEK293 cells lacking endogenous Gq/11- and G12/13- signaling.   We defined positive coupling if any member of the subfamily scored LogRAi ≥ -1 and negative coupling if all of the members scored LogRAi < -1 (Figure 3A-B). ROC analysis gives AUC = 0.78 (Figure S4A) when considering high-confidence known coupling data and suggested a threshold of LogRAi ≥ -1.0 for defining true couplings.   The score associated to this interaction has a LogRAi ≥ -1.0.

SSTR5 (Somatostatin receptor type 5) up-regulates the activity of [this protein] by binding.
  Evidence (PMID 31160049; Homo sapiens, HEK-293A cell; GPCR-Ga dataset): Here we systematically quantified ligand-induced interactions between 148 GPCRs and all 11 unique G alpha subunit C-termini. For each receptor, we probed chimeric G alpha subunit activation via a transforming growth factor-alpha (TGF alpha) shedding response in HEK293 cells lacking endogenous Gq/11- and G12/13- signaling.   We defined positive coupling if any member of the subfamily scored LogRAi ≥ -1 and negative coupling if all of the members scored LogRAi < -1 (Figure 3A-B). ROC analysis gives AUC = 0.78 (Figure S4A) when considering high-confidence known coupling data and suggested a threshold of LogRAi ≥ -1.0 for defining true couplings.   The score associated to this interaction has a LogRAi ≥ -1.0.

TACR1 (Substance-P receptor) up-regulates the activity of [this protein] by binding.
  Evidence (PMID 31160049; Homo sapiens; GPCR-Ga dataset): Here we systematically quantified ligand-induced interactions between 148 GPCRs and all 11 unique G alpha subunit C-termini. For each receptor, we probed chimeric G alpha subunit activation via a transforming growth factor-alpha (TGF alpha) shedding response in HEK293 cells lacking endogenous Gq/11- and G12/13- signaling.   We defined positive coupling if any member of the subfamily scored LogRAi ≥ -1 and negative coupling if all of the members scored LogRAi < -1 (Figure 3A-B). ROC analysis gives AUC = 0.78 (Figure S4A) when considering high-confidence known coupling data and suggested a threshold of LogRAi ≥ -1.0 for defining true couplings.   The score associated to this interaction has a LogRAi ≥ -1.0.

TACR2 (Substance-K receptor) up-regulates the activity of [this protein] by binding.
  Evidence (PMID 31160049; Homo sapiens; GPCR-Ga dataset): Here we systematically quantified ligand-induced interactions between 148 GPCRs and all 11 unique G alpha subunit C-termini. For each receptor, we probed chimeric G alpha subunit activation via a transforming growth factor-alpha (TGF alpha) shedding response in HEK293 cells lacking endogenous Gq/11- and G12/13- signaling.   We defined positive coupling if any member of the subfamily scored LogRAi ≥ -1 and negative coupling if all of the members scored LogRAi < -1 (Figure 3A-B). ROC analysis gives AUC = 0.78 (Figure S4A) when considering high-confidence known coupling data and suggested a threshold of LogRAi ≥ -1.0 for defining true couplings.   The score associated to this interaction has a LogRAi ≥ -1.0.

TACR3 (Neuromedin-K receptor) up-regulates the activity of [this protein] by binding.
  Evidence (PMID 31160049; Homo sapiens, HEK-293A cell; GPCR-Ga dataset): Here we systematically quantified ligand-induced interactions between 148 GPCRs and all 11 unique G alpha subunit C-termini. For each receptor, we probed chimeric G alpha subunit activation via a transforming growth factor-alpha (TGF alpha) shedding response in HEK293 cells lacking endogenous Gq/11- and G12/13- signaling.   We defined positive coupling if any member of the subfamily scored LogRAi ≥ -1 and negative coupling if all of the members scored LogRAi < -1 (Figure 3A-B). ROC analysis gives AUC = 0.78 (Figure S4A) when considering high-confidence known coupling data and suggested a threshold of LogRAi ≥ -1.0 for defining true couplings.   The score associated to this interaction has a LogRAi ≥ -1.0.

UTS2R (Urotensin-2 receptor) up-regulates the activity of [this protein] by binding.
  Evidence (PMID 31160049; Homo sapiens, HEK-293A cell; GPCR-Ga dataset): Here we systematically quantified ligand-induced interactions between 148 GPCRs and all 11 unique G alpha subunit C-termini. For each receptor, we probed chimeric G alpha subunit activation via a transforming growth factor-alpha (TGF alpha) shedding response in HEK293 cells lacking endogenous Gq/11- and G12/13- signaling.   We defined positive coupling if any member of the subfamily scored LogRAi ≥ -1 and negative coupling if all of the members scored LogRAi < -1 (Figure 3A-B). ROC analysis gives AUC = 0.78 (Figure S4A) when considering high-confidence known coupling data and suggested a threshold of LogRAi ≥ -1.0 for defining true couplings.   The score associated to this interaction has a LogRAi ≥ -1.0.

Regulated entity: GNAI3 (part 2 of 3)
Identifier: P08754
Protein name: Guanine nucleotide-binding protein G(i) subunit alpha-3